Curated chemical-gene interactions, Comparative Toxicogenomics Database
Organism: Rattus norvegicus

Interactions in context:
- the compound analog affects the reaction [Sodium affects the expression of PTGS2 mRNA] (PMID 10894794)

Compound: thiocitrulline (MeSH C086715)
